# The Insect/Fungal Defensin (Insect/Fungal Defensin) Family (TC 1.C.47)

Transporter Classification Database family. Class 1: Channels/Pores; subclass 1.C: Pore-Forming Toxins (Proteins and Peptides). Superfamily: Defensin Defensin Superfamily. 18 transport systems.

1.C.47.1.1  Defensin precursor Insects Defensin precursor of Drosophila melanogaster
Substrates: ion, molecule
Protein: Def (P36192) - Defensin - Drosophila melanogaster (Fruit fly) - 1 TMS - Secreted
PMIDs: 8168509, 12716986, 10731132, 12537572
Pfam: PF01097

1.C.47.1.2  Phormicin precursor Insects Phormicin precursor of Protophormia terraenovae
Substrates: ion, molecule
Protein: P10891 - Phormicin - Protophormia terraenovae (Northern blowfly) (Lucilia terraenovae) - 1 TMS - Secreted
Structures: 1ICA
PMIDs: 2369900, 2911573, 2013293, 1467342, 7663941
Pfam: PF01097

1.C.47.1.3  Sapecin precursor Insects Sapecin precursor of Sarcophaga peregrina
Substrates: ion, molecule
Protein: P18313 - Sapecin - Sarcophaga peregrina (Flesh fly) (Boettcherisca peregrina) - 1 TMS - Secreted
Structures: 1L4V
PMIDs: 3182837, 3182836, 2358424, 2401368
Pfam: PF01097

1.C.47.1.4  Tenecin precursor Insects Tenecin precursor of Tenebrio molitor
Substrates: ion, molecule
Protein: Q27023 - Tenecin-1 - Tenebrio molitor (Yellow mealworm beetle) - 1 TMS - Secreted
PMIDs: 7798186
Pfam: PF01097

1.C.47.1.5  Soft tick Defensin A (73aas; 1 TMS)
Example: Defensin A of Ornithodoros moubata (Q9BLJ3) [Arachnids]
Substrates: ion, molecule
Protein: Q9BLJ3 - Defensin - ornithodoros moubata (Soft tick) - Cell membrane / Multi-pass membrane protein
PMIDs: 11378409
Pfam: PF01097

1.C.47.1.6  Defensin-A (37-aas) (Charlet et al., 1996; Zhu, 2008).
Example: Eukaryota Metazoa Defensin-A of Mytilis edulis (P81610)
Substrates: ion, molecule
Protein: P81610 - Defensin-A - Mytilus edulis (Blue mussel) - Secreted
PMIDs: 8702979
Pfam: PF01097

1.C.47.1.7  Gigasin-2 (95 aas) (Zhu, 2008).
Example: Eukaryota Metazoa Gigasin-2 of Crassostrea gigas (Q6H9L9)
Substrates: ion, molecule
Protein: Q6H9L9 - Gigasin 2 protein - Crassostrea gigas (Pacific oyster) - 1 TMS
Pfam: PF01097

1.C.47.1.8  Atesin-3 (71aas) (Zhu, 2008).
Example: Eukaryota Fungi Atesin-3 of Aspergillus terreus (B1NJ41).
Substrates: ion, molecule
Protein: B1NJ41 - Atesin-3 - Aspergillus terreus - 1 TMS
PMIDs: 17675235
Pfam: PF01097

1.C.47.1.9  Scapularisin preproprotein of 101 aas and 1 TMS, IscW.
Example: Eukaryota Metazoa IscW of Ixodes scapularis (Black-legged tick) (Deer tick)
Substrates: ion, molecule
Protein: B7PQR1 - Scapularisin preproprotein, putative - Ixodes scapularis (Black-legged tick) - 1 TMS

1.C.47.1.10  Micasin of 81 aas and 1 N-terminal TMS. The active peptide has 38 aas, and the structure is known (2LR5).
Example: Eukaryota Fungi Micasin of Arthroderma otae (Microsporum canis)
Protein: I1T3C7 - Fungal defensin micasin - Microsporum canis (Arthroderma otae) - 1 TMS

1.C.47.1.11  INVERT_DEFENSIN domain-containing protein of 1309 aas. Function unknown.
Example: Eukaryota Metazoa INVERT_DEFENSIN of Branchiostoma floridae (Florida lancelet) (Amphioxus)
Protein: C3Z4F2 - INVERT_DEFENSINS domain-containing protein - Branchiostoma floridae (Florida lancelet)

1.C.47.2.1  L-Plectasin (40aas, 1 TMS); precursor (90aas, 2 TMSs). 3-d structure known (3E7R_L; 1ZFUA) (Mygind et al., 2005; Zhu, 2008) (43% identical to 1.C.47.1.1).
Example: L-Plectasin precursor of Pseudoplectania nigrella (Q53I06) [Fungi]
Substrates: ion, molecule
Protein: DEF (Q53I06) - Fungal defensin plectasin - Pseudoplectania nigrella (Ebony cup) (Peziza nigrella) - 1 TMS - Secreted
Structures: 1ZFU, 3E7R, 3E7U, 6K50, 6K51
PMIDs: 16222292
Pfam: PF01097

1.C.47.3.1  Panscorpine (Scorpine; scorpin) of 94 aas
Example: Eukaryota Metazoa Scorpine of Pandinus imperator
Substrates: ion, molecule
Protein: P56972 - Scorpine - Pandinus imperator (Emperor scorpion) - 1 TMS - Secreted

1.C.47.3.2  Potassium channel toxin BmTXK-beta; BmKLK; BmTX K-beta; BmTXKbeta of 90 aas
Example: Eukaryota Metazoa BmTXK of Mesobuthus martensii
Substrates: potassium(1+)
Protein: Q9NJC6 - Potassium channel toxin BmTXK-beta - Olivierus martensii (Manchurian scorpion) (Mesobuthus martensii) - 1 TMS - Secreted

1.C.47.3.3  Beta-KTx-like peptide of 79 aas
Example: Eukaryota Metazoa Beta-KTx-like peptide of Pandinus cavimanus (Tanzanian red clawed scorpion)
Substrates: ion, molecule
Protein: H2CYQ1 - Beta-KTx-like peptide - Pandinus cavimanus (Tanzanian red clawed scorpion) - 1 TMS

1.C.47.3.4  Male-specific defensin of 79 aas
Example: Eukaryota Metazoa Defensin of Haemaphysalis longicornis
Substrates: ion, molecule
Protein: F6LCB3 - Male-specific defensin - Haemaphysalis longicornis (Bush tick) - 1 TMS

1.C.47.4.1  Nodule-specific protein of 90 aas and 1 N-terminal TMS (Shafee et al. 2017).
Example: Eukaryota Viridiplantae Nodule-specific protein of Astragalus sinicus (Chinese milk vetch)
Protein: Q07A30 - Nodule-specific protein - Astragalus sinicus (Chinese milk vetch) - 1 TMS

1.C.47.5.1  Defensin-like cysteine-rich peptide of 83 aas and 1 N-terminal TM
Example: Eukaryota Viridiplantae Peptide of Torenia fournieri
Protein: B9ZZY1 - Defensin-like cystein-rich peptide - Torenia fournieri - 1 TMS